Organism: Rickettsia peacockii (strain Rustic)

Member: Bifunctional protein FolD, gene folD (RPR_00445), UniProt C4K0H2, EC 1.5.1.5, 3.5.4.9
  (6R)-5,10-methylene-5,6,7,8-tetrahydrofolate + NADP(+) = (6R)-5,10-methenyltetrahydrofolate + NADPH [RHEA:22812]
  (6R)-5,10-methenyltetrahydrofolate + H2O = (6R)-10-formyltetrahydrofolate + H(+) [RHEA:23700]
  Evidence for the pathway: by sequence model
Member: Serine hydroxymethyltransferase, gene glyA (RPR_03260), UniProt C4K1H9, EC 2.1.2.1
  (6R)-5,10-methylene-5,6,7,8-tetrahydrofolate + glycine + H2O = (6S)-5,6,7,8-tetrahydrofolate + L-serine [RHEA:15481]
  Cofactors: pyridoxal 5'-phosphate
  Location: Cytoplasm
  Function: Catalyzes the reversible interconversion of serine and glycine with tetrahydrofolate (THF) serving as the one-carbon carrier. This reaction serves as the major source of one-carbon groups required for the biosynthesis of purines, thymidylate, methionine, and other important biomolecules. Also exhibits THF-independent aldolase activity toward beta-hydroxyamino acids, producing glycine and aldehydes, via a retro-aldol mechanism.
  Evidence for the pathway: by sequence model

Pathway: tetrahydrofolate interconversion (one-carbon metabolism) in Rickettsia peacockii (strain Rustic).
